Disease: Aggressive periodontitis
KEGG disease H01317
Category: Bacterial infectious disease

Aggressive periodontitis is a disease of the periodontium occurring in an otherwise healthy adolescent, which is characterized by a rapid loss of alveolar bone around more than one tooth of the permanent dentition. Because it tends to have a familial aggregation, host predisposition seems to play a key role in the pathogenesis of aggressive periodontitis. It occurs in localized and generalized forms.

[Pathogens]
* Aggregatibacter actinomycetemcomitans
* Porphyromonas gingivalis

[Classification]
* Human diseases in ICD-11 classification > 13 Diseases of the digestive system > Diseases or disorders of orofacial complex > DA0C  Periodontal disease
* Genome-based classification of infectious diseases > Bacterial infections > Infections caused by other gamma proteobacteria

[Cross-references]
* ICD-11: DA0C.2
* MeSH: D010518

[References]
* Parameter on aggressive periodontitis. American Academy of Periodontology. J Periodontol 71:867-9 (2000) doi:10.1902/jop.2000.71.5-S.867
* Albandar JM. Aggressive periodontitis: case definition and diagnostic criteria. Periodontol 2000 65:13-26 (2014) doi:10.1111/prd.12014
